Reaction: dTDP-4-amino-4,6-dideoxy-D-galactose:2-oxoglutarate aminotransferase
KEGG reaction R04438

Equation:
dTDP-4-amino-4,6-dideoxy-D-galactose + 2-Oxoglutarate <=> dTDP-4-oxo-6-deoxy-D-glucose + L-Glutamate

Compounds:
  L-Glutamate (C00025, C5H9NO4)
  2-Oxoglutarate (C00026, C5H6O5)
  dTDP-4-amino-4,6-dideoxy-D-galactose (C04346, C16H27N3O14P2)
  dTDP-4-oxo-6-deoxy-D-glucose (C11907, C16H24N2O15P2)

Substrate-product pairs:
  L-Glutamate / 2-Oxoglutarate (RC00006)
  dTDP-4-amino-4,6-dideoxy-D-galactose / dTDP-4-oxo-6-deoxy-D-glucose (RC00781)

Pathways:
  Biosynthesis of various nucleotide sugars (map00541)
  Metabolic pathways (map01100)
  Biosynthesis of nucleotide sugars (map01250)

Modules:
  dTDP-D-Fuc4NAc biosynthesis, Glc-1P => dTDP-D-Fuc4NAc (M01025)

Enzymes:
  dTDP-4-amino-4,6-dideoxygalactose transaminase (EC 2.6.1.59)

Orthologs:
  dTDP-4-amino-4,6-dideoxygalactose transaminase (wecE, rffA, K02805): E. coli wecE

Cross-references:
  RHEA: 10371
